Tetrabenazine
Rattus norvegicus, Comparative Toxicogenomics Database, MeSH D013747

Interactions in context:
- Tetrabenazine inhibits the reaction [SLC18A2 protein results in increased uptake of Serotonin] (PMID 1438304)
